Organism: Streptococcus agalactiae serotype III (strain NEM316)

Sub-pathway: sn-glycerol 3-phosphate from glycerol
Step 1 of 1: Glycerol kinase, gene glpK (gbs0263), UniProt Q8E794, EC 2.7.1.30
  glycerol + ATP = sn-glycerol 3-phosphate + ADP + H(+) [RHEA:21644]
  Regulation: Activated by phosphorylation and inhibited by fructose 1,6-bisphosphate (FBP).
  Function: Key enzyme in the regulation of glycerol uptake and metabolism. Catalyzes the phosphorylation of glycerol to yield sn-glycerol 3-phosphate.
  Evidence for the pathway: by sequence model

Pathway: glycerol degradation via glycerol kinase pathway (polyol metabolism) in Streptococcus agalactiae serotype III (strain NEM316).
